EC 2.7.1.217: 3-dehydrotetronate 4-kinase (BRENDA)
MetaCyc pathways: D-erythronate degradation II; L-threonate degradation

Protein in Cupriavidus necator: otnK (Q0KBC8) [Zhang 2016]
Substrates and products in Cupriavidus necator: ATP + 3-dehydro-D-erythronate -> ADP + 3-dehydro-4-phospho-D-erythronate [Zhang 2016]; ATP + 3-dehydro-L-erythronate -> ADP + 3-dehydro-4-phospho-L-erythronate [Zhang 2016]
Function in Cupriavidus necator: physiological function (involved in utilization of L-threonate and D-erythronate, with different dehydrogenases generating the 2-oxo-tetronate that is isomerized to 3-oxo-tetronate by OtnI, phosphorylated to 3-oxo-tetronate 4-phosphate by OtnK, and decarboxylated to DHAP and CO2) [Zhang 2016]
Names used in Cupriavidus necator: 3-oxo-tetronate kinase [Zhang 2016]; otnK [Zhang 2016]

Protein in Salmonella enterica subsp. enterica serovar Typhimurium: otnK (Q8ZMG5) [Zhang 2016]
Substrates and products in Salmonella enterica subsp. enterica serovar Typhimurium: ATP + 3-dehydro-D-erythronate -> ADP + 3-dehydro-4-phospho-D-erythronate [Zhang 2016]; ATP + 3-dehydro-L-erythronate -> ADP + 3-dehydro-4-phospho-L-erythronate [Zhang 2016]
Function in Salmonella enterica subsp. enterica serovar Typhimurium: physiological function (involved in utilization of L-threonate and D-erythronate, with different dehydrogenases generating the 2-oxo-tetronate that is isomerized to 3-oxo-tetronate by OtnI, phosphorylated to 3-oxo-tetronate 4-phosphate by OtnK, and decarboxylated to DHAP and CO2) [Zhang 2016]
Names used in Salmonella enterica subsp. enterica serovar Typhimurium: 3-oxo-tetronate kinase [Zhang 2016]; otnK [Zhang 2016]

Protein in Cupriavidus necator DSM 428: otnK (Q0KBC8) [Zhang 2016]
Substrates and products in Cupriavidus necator DSM 428: ATP + 3-dehydro-D-erythronate -> ADP + 3-dehydro-4-phospho-D-erythronate [Zhang 2016]; ATP + 3-dehydro-L-erythronate -> ADP + 3-dehydro-4-phospho-L-erythronate [Zhang 2016]

Protein in Salmonella enterica subsp. enterica serovar Typhimurium ATCC 700720: otnK (Q8ZMG5) [Zhang 2016]
Substrates and products in Salmonella enterica subsp. enterica serovar Typhimurium ATCC 700720: ATP + 3-dehydro-D-erythronate -> ADP + 3-dehydro-4-phospho-D-erythronate [Zhang 2016]; ATP + 3-dehydro-L-erythronate -> ADP + 3-dehydro-4-phospho-L-erythronate [Zhang 2016]

References:
[Zhang 2016] Zhang, X.; Carter, M.; Vetting, M.; Francisco, B.; Zhao, S.; Al-Obaidi, N.; Solbiati, J.; Thiaville, J.; Crecy-Lagard, V.; Jacobson, M.; Almo, S.; Gerlt, J. Assignment of function to a domain of unknown function: DUF1537 is a new kinase family in catabolic pathways for acid sugars (2016), Proc. Natl. Acad. Sci. USA, 113, E4161-E4169.